Translation Initiation (SMP0653253)

Organism: Homo sapiens
Category: Protein

Summary
Translation initiation in humans begins when the small ribosomal subunit binds to the 5' GTP cap of mRNA, facilitated by initiation factors. This complex scans the mRNA in a 5' to 3' direction until it encounters the start codon (typically AUG), which is recognized by the initiator methionyl tRNA (Met-tRNAi) through complementary base pairing. The Met-tRNAi, positioned at the ribosomal P-site, forms a stable interaction with the start codon, ensuring proper reading frame selection. Initiation factors such as eIF4F complex and eIF2 play critical roles in mRNA recruitment, scanning, and stabilizing the initiation complex. Once the start codon is identified, the large ribosomal subunit joins, completing the 80S ribosome assembly and marking the transition to elongation. This tightly regulated process ensures accurate protein synthesis by aligning mRNA coding regions with translational machinery.

Proteins
40S ribosomal protein S8 (RPS8, P62241); Eukaryotic translation initiation factor 3 subunit A (EIF3A, Q14152); Eukaryotic translation initiation factor 5 (EIF5, P55010); 40S ribosomal protein S2 (RPS2, P15880); 60S acidic ribosomal protein P1 (RPLP1, P05386); 40S ribosomal protein S30 (FAU, P62861); 60S ribosomal protein L10 (RPL10, P27635); 60S ribosomal protein L10a (RPL10A, P62906); 60S ribosomal protein L11 (RPL11, P62913); 60S ribosomal protein L12 (RPL12, P30050); 60S ribosomal protein L13 (RPL13, P26373); 60S ribosomal protein L13a (RPL13A, P40429); 60S ribosomal protein L14 (RPL14, P50914); 60S ribosomal protein L15 (RPL15, P61313); 60S ribosomal protein L17 (RPL17, P18621); 60S ribosomal protein L18 (RPL18, Q07020); 60S ribosomal protein L18a (RPL18A, Q02543); 60S ribosomal protein L19 (RPL19, P84098); 60S ribosomal protein L21 (RPL21, P46778); 60S ribosomal protein L22 (RPL22, P35268); 60S ribosomal protein L23 (RPL23, P62829); 60S ribosomal protein L23a (RPL23A, P62750); 60S ribosomal protein L24 (RPL24, P83731); 60S ribosomal protein L26 (RPL26, P61254); 60S ribosomal protein L27 (RPL27, P61353); 60S ribosomal protein L27a (RPL27A, P46776); 60S ribosomal protein L28 (RPL28, P46779); 60S ribosomal protein L29 (RPL29, P47914); 60S ribosomal protein L3 (RPL3, P39023); 60S ribosomal protein L30 (RPL30, P62888); 60S ribosomal protein L31 (RPL31, P62899); 60S ribosomal protein L32 (RPL32, P62910); 60S ribosomal protein L34 (RPL34, P49207); 60S ribosomal protein L35 (RPL35, P42766); 60S ribosomal protein L35a (RPL35A, P18077); 60S ribosomal protein L36 (RPL36, Q9Y3U8); 60S ribosomal protein L36a (RPL36A, P83881); 60S ribosomal protein L37 (RPL37, P61927); 60S ribosomal protein L37a (RPL37A, P61513); 60S ribosomal protein L38 (RPL38, P63173); 60S ribosomal protein L39 (RPL39, P62891); 60S ribosomal protein L4 (RPL4, P36578); 60S ribosomal protein L41 (RPL41, P62945); 60S ribosomal protein L5 (RPL5, P46777); 60S ribosomal protein L6 (RPL6, Q02878); 60S ribosomal protein L7 (RPL7, P18124); 60S ribosomal protein L7a (RPL7A, P62424); 60S ribosomal protein L8 (RPL8, P62917); 60S ribosomal protein L9 (RPL9, P32969); 60S acidic ribosomal protein P0 (RPLP0, P05388); 60S acidic ribosomal protein P2 (RPLP2, P05387); 40S ribosomal protein S10 (RPS10, P46783); 40S ribosomal protein S11 (RPS11, P62280); 40S ribosomal protein S12 (RPS12, P25398); 40S ribosomal protein S13 (RPS13, P62277); 40S ribosomal protein S14 (RPS14, P62263); 40S ribosomal protein S15 (RPS15, P62841); 40S ribosomal protein S15a (RPS15A, P62244); 40S ribosomal protein S16 (RPS16, P62249); 40S ribosomal protein S17 (RPS17, P08708); 40S ribosomal protein S18 (RPS18, P62269); 40S ribosomal protein S19 (RPS19, P39019); 40S ribosomal protein S20 (RPS20, P60866); 40S ribosomal protein S21 (RPS21, P63220); 40S ribosomal protein S23 (RPS23, P62266); 40S ribosomal protein S24 (RPS24, P62847); 40S ribosomal protein S25 (RPS25, P62851); 40S ribosomal protein S26 (RPS26, P62854); 40S ribosomal protein S27 (RPS27, P42677); Ubiquitin-40S ribosomal protein S27a (RPS27A, P62979); 40S ribosomal protein S28 (RPS28, P62857); 40S ribosomal protein S29 (RPS29, P62273); 40S ribosomal protein S3 (RPS3, P23396); 40S ribosomal protein S3a (RPS3A, P61247); 40S ribosomal protein S4, X isoform (RPS4X, P62701); 40S ribosomal protein S5 (RPS5, P46782); 40S ribosomal protein S6 (RPS6, P62753); 40S ribosomal protein S7 (RPS7, P62081); 40S ribosomal protein S9 (RPS9, P46781); 40S ribosomal protein SA (RPSA, P08865); Ubiquitin-60S ribosomal protein L40 (UBA52, P62987); Eukaryotic translation initiation factor 2 subunit 1 (EIF2S1, P05198); Eukaryotic initiation factor 4A-I (EIF4A1, P60842); Eukaryotic translation initiation factor 2 subunit 2 (EIF2S2, P20042)

Genes in the diagram
EIF1

Compounds and other labels in the diagram
60S Ribosomal Subunit; Adenosine diphosphate; Elongation; Guanosine triphosphate; Guanosine triphosphate adenosine; Phosphate; Triphosphate;  tRNA(Met)

References
PMID 15461802, PMID 14702039, PMID 10591208, PMID 8268230, PMID 11875025, PMID 7772601, PMID 16710414